Chorismate biosynthesis in Laccaria bicolor (strain S238N-H82 / ATCC MYA-4686) (Bicoloured deceiver) (Laccaria laccata var. bicolor)

Class: Metabolic intermediate biosynthesis

Sub-pathway: chorismate from D-erythrose 4-phosphate and phosphoenolpyruvate
Step 2 of 7: Pentafunctional AROM polypeptide, gene LACBIDRAFT_233717, UniProt B0D6H2, EC 4.2.3.4, 2.5.1.19, 2.7.1.71, 4.2.1.10, 1.1.1.25
  7-phospho-2-dehydro-3-deoxy-D-arabino-heptonate = 3-dehydroquinate + phosphate [RHEA:21968]
  3-dehydroquinate = 3-dehydroshikimate + H2O [RHEA:21096]
  shikimate + NADP(+) = 3-dehydroshikimate + NADPH + H(+) [RHEA:17737]
  shikimate + ATP = 3-phosphoshikimate + ADP + H(+) [RHEA:13121]
  3-phosphoshikimate + phosphoenolpyruvate = 5-O-(1-carboxyvinyl)-3-phosphoshikimate + phosphate [RHEA:21256]
  Cofactors: Zn(2+)
  Location: Cytoplasm
  Function: The AROM polypeptide catalyzes 5 consecutive enzymatic reactions in prechorismate polyaromatic amino acid biosynthesis.
  Evidence for the pathway: by sequence model
Step 3 of 7: Pentafunctional AROM polypeptide, gene LACBIDRAFT_233717, UniProt B0D6H2, EC 4.2.3.4, 2.5.1.19, 2.7.1.71, 4.2.1.10, 1.1.1.25
  7-phospho-2-dehydro-3-deoxy-D-arabino-heptonate = 3-dehydroquinate + phosphate [RHEA:21968]
  3-dehydroquinate = 3-dehydroshikimate + H2O [RHEA:21096]
  shikimate + NADP(+) = 3-dehydroshikimate + NADPH + H(+) [RHEA:17737]
  shikimate + ATP = 3-phosphoshikimate + ADP + H(+) [RHEA:13121]
  3-phosphoshikimate + phosphoenolpyruvate = 5-O-(1-carboxyvinyl)-3-phosphoshikimate + phosphate [RHEA:21256]
  Cofactors: Zn(2+)
  Location: Cytoplasm
  Evidence for the pathway: by sequence model
Step 4 of 7: Pentafunctional AROM polypeptide, gene LACBIDRAFT_233717, UniProt B0D6H2, EC 4.2.3.4, 2.5.1.19, 2.7.1.71, 4.2.1.10, 1.1.1.25
  7-phospho-2-dehydro-3-deoxy-D-arabino-heptonate = 3-dehydroquinate + phosphate [RHEA:21968]
  3-dehydroquinate = 3-dehydroshikimate + H2O [RHEA:21096]
  shikimate + NADP(+) = 3-dehydroshikimate + NADPH + H(+) [RHEA:17737]
  shikimate + ATP = 3-phosphoshikimate + ADP + H(+) [RHEA:13121]
  3-phosphoshikimate + phosphoenolpyruvate = 5-O-(1-carboxyvinyl)-3-phosphoshikimate + phosphate [RHEA:21256]
  Cofactors: Zn(2+)
  Location: Cytoplasm
  Function: The AROM polypeptide catalyzes 5 consecutive enzymatic reactions in prechorismate polyaromatic amino acid biosynthesis.
  Evidence for the pathway: by sequence model
Step 5 of 7: Pentafunctional AROM polypeptide, gene LACBIDRAFT_233717, UniProt B0D6H2, EC 4.2.3.4, 2.5.1.19, 2.7.1.71, 4.2.1.10, 1.1.1.25
  7-phospho-2-dehydro-3-deoxy-D-arabino-heptonate = 3-dehydroquinate + phosphate [RHEA:21968]
  3-dehydroquinate = 3-dehydroshikimate + H2O [RHEA:21096]
  shikimate + NADP(+) = 3-dehydroshikimate + NADPH + H(+) [RHEA:17737]
  shikimate + ATP = 3-phosphoshikimate + ADP + H(+) [RHEA:13121]
  3-phosphoshikimate + phosphoenolpyruvate = 5-O-(1-carboxyvinyl)-3-phosphoshikimate + phosphate [RHEA:21256]
  Cofactors: Zn(2+)
  Location: Cytoplasm
  Evidence for the pathway: by sequence model
Step 6 of 7: Pentafunctional AROM polypeptide, gene LACBIDRAFT_233717, UniProt B0D6H2, EC 4.2.3.4, 2.5.1.19, 2.7.1.71, 4.2.1.10, 1.1.1.25
  7-phospho-2-dehydro-3-deoxy-D-arabino-heptonate = 3-dehydroquinate + phosphate [RHEA:21968]
  3-dehydroquinate = 3-dehydroshikimate + H2O [RHEA:21096]
  shikimate + NADP(+) = 3-dehydroshikimate + NADPH + H(+) [RHEA:17737]
  shikimate + ATP = 3-phosphoshikimate + ADP + H(+) [RHEA:13121]
  3-phosphoshikimate + phosphoenolpyruvate = 5-O-(1-carboxyvinyl)-3-phosphoshikimate + phosphate [RHEA:21256]
  Cofactors: Zn(2+)
  Location: Cytoplasm
  Function: The AROM polypeptide catalyzes 5 consecutive enzymatic reactions in prechorismate polyaromatic amino acid biosynthesis.
  Evidence for the pathway: by sequence model
